MCM8 [nucleoplasm]
Signalling relations curated in SPIKE. Organism: Homo sapiens.
MCM8 [nucleoplasm]

- Family with members: MCM8